Cdh3 (MGI:MGI:88356)
Organism: Mus musculus
Type: Gene Ontology causal activity model

Annotated activities:
- Cdh3 acts causally upstream of or within cell-cell adhesion [mutant phenotype: PMID 15148305]
Other statements:
- Cdh3 (located in adherens junction (part of ciliary epithelium)) [direct assay: PMID 15728677]
- Cdh3 (located in adherens junction (part of skin)) [direct assay: PMID 15775979]
- Cdh3 (located in plasma membrane) [direct assay: PMID 12060406]